BCKDK (Homo sapiens): relations recorded in Comparative Toxicogenomics Database

BCKDK is affected by 17beta-estradiol [PMID 20823114]; Copper [PMID 20971185]; FR900359 [PMID 37730182]; Lactic Acid [PMID 30851411]; acrylamide [PMID 32763439]; aflatoxin B1 [PMID 27153756]; aristolochic acid A [PMID 33212167]; atrazine [PMID 22378314]; benzo[a]pyrene [PMID 27901495]; bucladesine [PMID 20823114]; caffeine [PMID 35688186]; cisplatin [PMID 27392435]; cobalt dichloride [PMID 19320972, 24386269]; copper(II) sulfate [PMID 19549813]; daidzein [PMID 27424125]; daidzein 7-O-beta-D-glucoside [PMID 27424125]; doxorubicin [PMID 29803840]; formaldehyde [PMID 23649840]; genistein [PMID 27424125]; genistein 7-O-beta-D-glucoside [PMID 27424125]; glycitein [PMID 27424125]; glycitin [PMID 27424125]; hydralazine [PMID 17183730]; hydrogen peroxide [PMID 20044591]; hydroquinone O-beta-D-glucopyranoside [PMID 17103032].
BCKDK is affected by isobutanol [PMID 29432896]; ivermectin [PMID 32959892]; medroxyprogesterone acetate [PMID 20823114]; ozone [PMID 35430440]; quercetin [PMID 21632981]; sodium dichromate [PMID 17685462]; thapsigargin [PMID 22378314]; tunicamycin [PMID 22378314]; urethane [PMID 28818685]; valproic acid [PMID 17183730, 23179753, 25979313, 29154799].